Pathway figure: Research Progress of Myocardial Fibrosis and Atrial Fibrillation
Paper: Research Progress of Myocardial Fibrosis and Atrial Fibrillation. Guangling Li, et al. Front Cardiovasc Med. 2022;9:889706. PMC9357935, F2
Possible Homo sapiens genes, matched automatically to the figure's text: TLR4, MYD88, TNF
Possible Mus musculus genes, matched automatically to the figure's text: Tlr4, Myd88, Tnf

Caption: RAAS system activation leads to increased secretion of aldosterone, which stimulates macrophages to secrete increased amounts of Gal-3, and it acts as a ligand to bind to TLR-4, further activating downstream MyD88, NF-κB signaling pathway that facilitates the increase of inflammatory factor IL-1β, IL-18, α-TNF, and collagen I, collagen III, then leads to myocardial remodeling and fibrosis.
